ATP:3'-dephospho-CoA 5-triphospho-alpha-D-ribosyltransferase
KEGG reaction R09675

## Equation
ATP + Dephospho-CoA <=> 2'-(5-Triphosphoribosyl)-3'-dephospho-CoA + Adenine

## Compounds
* ATP (C00002, C10H16N5O13P3)
* Adenine (C00147, C5H5N5)
* Dephospho-CoA (C00882, C21H35N7O13P2S)
* 2'-(5-Triphosphoribosyl)-3'-dephospho-CoA (C19771, C26H46N7O26P5S)

## Substrate-product pairs
* Dephospho-CoA / 2'-(5-Triphosphoribosyl)-3'-dephospho-CoA (RC00049)
* ATP / Adenine (RC00063)

## Enzymes
* 2.7.8.26 adenosylcobinamide-GDP ribazoletransferase (EC 2.4.2.52)

## Orthologs
* triphosphoribosyl-dephospho-CoA synthase (citG, K05966): E. coli citG
* holo-ACP synthase / triphosphoribosyl-dephospho-CoA synthase (citXG, K13927)
* triphosphoribosyl-dephospho-CoA synthase (mdcB, K13930)

## Cross-references
* RHEA: 15120
